Automatic matches of the figure's words to Homo sapiens gene names (unchecked): TNF, TRAF2, TRAF3, NLRP12, OTUD7B, TBK1, PELI1, RELB, OTUB1

Caption: Regulation of non-canonical NF-κB pathway. a In steady-state, newly synthesized NIK is targeted for ubiquitination-dependent degradation mediated by the cIAP-TRAF2-TRAF3 E3 ubiquitin ligase complex, which prevents NIK accumulation and non-canonical NF-κB activation. b Ligation of specific TNFR superfamily members by their ligands (TNF family members) induces the recruitment of TRAF3-TRAF2-cIAP to the receptor complex, followed by K48 ubiquitination and degradation of TRAF3, resulting in stabilization and accumulation of NIK. NIK, together with IKKα, mediates p100 phosphorylation and ubiquitination-dependent process, to generate p52 and allow p52-RelB heterodimer to enter the nucleus for target gene transcription. c Activation of non-canonical NF-κB by MAC involves the formation of an endosome-based signaling complex containing NIK, AKT and MAC. AKT mediates NIK stabilization and IKKα phosphorylation and activates downstream non-canonical NF-κB. Non-canonical NF-κB is negatively regulated through TRAF3 deubiquitination mediated by OTUD7B and degradation of NIK mediated by IKKα, TBK1, CHIP, NLRP12, Peli1 and CRL4DCAF2. NIK, NF-κB-inducing kinase; TRAF3, TNFR-associated factor 3; TRAF2, TNFR-associated factor 2; CHIP, carboxyl terminus of HSC70-interacting protein; NLRP12, nucleotide-binding domain and leucine-rich-repeat containing proteins 12; cIAP1/2, cellular inhibitor of apoptosis 1 and 2; MAC, complement membrane activation complex
Paper: Targeting NF-κB pathway for the therapy of diseases: mechanism and clinical study. Hui Yu, et al. Signal Transduct Target Ther. 2020;5:209. PMC7506548, Fig. 2
Pathway figure: Non-canonical NFKB pathway
